Equation: UDP-N-acetyl-alpha-D-glucosamine + ATP = UDP-N-acetyl-alpha-D-glucosamine 3'-phosphate + ADP + H(+)
Left side:
- UDP-N-acetyl-alpha-D-glucosamine [UDP-N-acetyl-α-D-glucosamine(2−)]: CHEBI:57705; formula C17H25N3O17P2, charge -2; SMILES CC(=O)N[C@H]1[C@@H](OP(=O)([O-])OP(=O)([O-])OC[C@H]2O[C@@H](n3ccc(=O)[nH]c3=O)[C@H](O)[C@@H]2O)O[C@H](CO)[C@@H](O)[C@@H]1O
- ATP [ATP(4−)]: CHEBI:30616; formula C10H12N5O13P3, charge -4; SMILES Nc1ncnc2c1ncn2[C@@H]1O[C@H](COP(=O)([O-])OP(=O)([O-])OP(=O)([O-])[O-])[C@@H](O)[C@H]1O
Right side:
- UDP-N-acetyl-alpha-D-glucosamine 3'-phosphate [UDP-N-acetyl-α-D-glucosamine 3-phosphate(4−)]: CHEBI:64353; formula C17H24N3O20P3, charge -4; SMILES CC(=O)N[C@H]1[C@@H](OP(=O)([O-])OP(=O)([O-])OC[C@H]2O[C@@H](n3ccc(=O)[nH]c3=O)[C@H](O)[C@@H]2O)O[C@H](CO)[C@@H](O)[C@@H]1OP(=O)([O-])[O-]
- ADP [ADP(3−)]: CHEBI:456216; formula C10H12N5O10P2, charge -3; SMILES Nc1ncnc2c1ncn2[C@@H]1O[C@H](COP(=O)([O-])OP(=O)([O-])[O-])[C@@H](O)[C@H]1O
- H(+) [hydron]: CHEBI:15378; formula H, charge 1; SMILES [H+]
Reaction SMILES (left to right): CC(=O)N[C@H]1[C@@H](OP(=O)([O-])OP(=O)([O-])OC[C@H]2O[C@@H](N3C=CC(=O)NC3=O)[C@H](O)[C@@H]2O)O[C@H](CO)[C@@H](O)[C@@H]1O.NC1=NC=NC2=C1N=CN2[C@@H]1O[C@H](COP(=O)([O-])OP(=O)([O-])OP(=O)([O-])[O-])[C@@H](O)[C@H]1O>>CC(=O)N[C@H]1[C@@H](OP(=O)([O-])OP(=O)([O-])OC[C@H]2O[C@@H](N3C=CC(=O)NC3=O)[C@H](O)[C@@H]2O)O[C@H](CO)[C@@H](O)[C@@H]1OP(=O)([O-])[O-].NC1=NC=NC2=C1N=CN2[C@@H]1O[C@H](COP(=O)([O-])OP(=O)([O-])[O-])[C@@H](O)[C@H]1O.[H+]
Status: approved, chemically balanced.

Enzymes curated in Swiss-Prot (5 proteins, 5 organisms):
- Enterococcus faecalis (Streptococcus faecalis): (P0A4M1)
- Enterococcus hirae: (Q93CM1)
- Streptococcus agalactiae: (P0A4M2)
- Streptococcus pneumoniae serotype 4 (strain ATCC BAA-334 / TIGR4): pezT (Q97QZ1)
- Streptococcus pyogenes: (Q54944)

Literature: PMID:17488720, PMID:21445328

Enzyme classification: EC 2.7.1.176, UDP-N-acetylglucosamine kinase
Cross-references: KEGG R09946; MetaCyc RXN-12979
Rhea entry RHEA:32671.
